MNXR168432: reaction in the MetaNetX namespace

Reaction: 2 oxidized [2Fe-2S]-[ferredoxin] + (25R)-3-oxocholest-4-en-26-al + 2 H2O = 2 reduced [2Fe-2S]-[ferredoxin] + (25R)-3-oxocholest-4-en-26-ol + O2
Not balanced or not checked.
Compounds:
- oxidized [2Fe-2S]-[ferredoxin] (MNXM1089881; rheaG:10000)
- (25R)-3-oxocholest-4-en-26-al (MNXM145953; chebi:83862), C27H42O2, charge 0, SMILES C[C@H](CCC[C@@H](C)C=O)[C@H]1CC[C@H]2[C@@H]3CCC4=CC(=O)CC[C@]4(C)[C@H]3CC[C@]12C
- H2O (WATER; mnx:WATER), H2O, charge 0, SMILES [H]O[H]
- reduced [2Fe-2S]-[ferredoxin] (MNXM1089882; rheaG:10001)
- (25R)-3-oxocholest-4-en-26-ol (MNXM145954; chebi:83861), C27H44O2, charge 0, SMILES C[C@@H](CO)CCC[C@@H](C)[C@H]1CC[C@H]2[C@@H]3CCC4=CC(=O)CC[C@]4(C)[C@H]3CC[C@]12C
- O2 (MNXM735438; chebi:15379), O2, charge 0, SMILES O=O

The same reaction in each source database:
- Rhea 43916: (25R)-3-oxocholest-4-en-26-ol + 2 reduced [2Fe-2S]-[ferredoxin] + O2 + 2 H(+) = (25R)-3-oxocholest-4-en-26-al + 2 oxidized [2Fe-2S]-[ferredoxin] + 2 H2O
